One subsystem of ic_1306, a genome-scale metabolic model of Escherichia coli CFT073: 1 reaction and 1 gene.

1. 3-oxoadipyl-CoA thiolase, EC 2.3.1.16, 2.3.1.174
   Coenzyme A + 3-Oxoadipyl-CoA → Acetyl-CoA + Succinyl-CoA  (cytosol)
   Genes: C_RS16335

Subsystem: Benzoate degradation